Ortholog: V-type H+-transporting ATPase subunit d
KEGG ortholog K02146
Symbol: ATPeV0D, ATP6D

[Pathways]
- Oxidative phosphorylation (map00190)
- Metabolic pathways (map01100)
- Lysosome (map04142)
- Phagosome (map04145)
- Synaptic vesicle cycle (map04721)
- Collecting duct acid secretion (map04966)
- Vibrio cholerae infection (map05110)
- Epithelial cell signaling in Helicobacter pylori infection (map05120)
- Tuberculosis (map05152)
- Human papillomavirus infection (map05165)
- Viral carcinogenesis (map05203)
- Rheumatoid arthritis (map05323)

[Modules]
- V-type ATPase, eukaryotes (M00160)

[Genes in model organisms]
- Homo sapiens (human): ATP6V0D2, ATP6V0D1
- Mus musculus (house mouse): Atp6v0d1, Atp6v0d2
- Drosophila melanogaster (fruit fly): VhaAC39-1, VhaAC39-2
- Caenorhabditis elegans (nematode): vha-16
- Saccharomyces cerevisiae (budding yeast): VMA6
- Arabidopsis thaliana (thale cress): AT3G28710, AT3G28715
- Rattus norvegicus (rat): Atp6v0d1, Atp6v0d2
- Danio rerio (zebrafish): atp6v0d1
- Schizosaccharomyces pombe (fission yeast): vma6
- Oryza sativa japonica (Japanese rice): OsJ_02396

[Cross-references]
- COG: COG1527
- TC: 3.A.2.2

[References]
- Cipriano DJ et al. Structure and regulation of the vacuolar ATPases. Biochim Biophys Acta 1777:599-604 (2008) doi:10.1016/j.bbabio.2008.03.013
- Jefferies KC et al. Function, structure and regulation of the vacuolar (H+)-ATPases. Arch Biochem Biophys 476:33-42 (2008) doi:10.1016/j.abb.2008.03.025
- Lee SH et al. v-ATPase V0 subunit d2-deficient mice exhibit impaired osteoclast fusion and increased bone formation. Nat Med 12:1403-9 (2006) doi:10.1038/nm1514
